Bet1 (MGI:MGI:1343104)
Organism: Mus musculus
Type: Gene Ontology causal activity model

Annotated activities:
- Bet1 acts causally upstream of or within endoplasmic reticulum to Golgi vesicle-mediated transport [sequence orthology: PMID 15728249]
- Bet1 acts causally upstream of or within vesicle-mediated transport [author statement supported by traceable reference: PMID 9094723]
Other statements:
- Bet1 (located in Golgi membrane) [sequence orthology: PMID 15728249]
- Bet1 (located in cytosol) [sequence orthology: PMID 15728249]